We have shown that thiolate substituents can serve as suitable migrating groups in 1,1-carboboration reactions (see  for typical examples)
Advanced 1,1-carboboration reactions with pentafluorophenylboranes. Gerald Kehr, et al. Chem Sci. 2016 Jan 1;7(1):56-65. PMC5508682, SF9

We have shown that thiolate substituents can serve as suitable migrating groups in 1,1-carboboration reactions (see for typical examples). This effect was used to develop a sequential 1,1-carboboration route to a boryl substituted thiophene derivative. The product 30 was deborylated by treatment with acetic acid. It also served as a cross-coupling reagent for the synthesis e.g. of a substituted bithiophene derivative 31. Stephan et al. showed that the closely related bis(alkynyl) tellurium compound 32 underwent a consecutive series of 1,1-carboboration reactions with e.g. B(C6F5)3 to form an example of less often observed six-membered heterocyclic ring systems (33) (see )., A dimeric product was formed in a reversible competitive pathway.

Automatic matches of the figure's words to Homo sapiens gene names (unchecked): GLI3, PCBD1, CAT, CRAT, GLYAT, BPIFA4P
